Glycerophosphoethanolamine (cpd00908) in ModelSEED biochemistry

formula C5H14NO6P, charge 0, mass 215.0; SMILES [NH3+]CCOP(=O)([O-])OC[C@H](O)CO; InChIKey JZNWSCPGTDBMEW-RXMQYKEDSA-N

Synonyms: 1-glycerophosphorylethanolamine; sn-glycero-3-phosphoethanolamine; L-1-glycerophosphorylethanolamine; sn-Glycero-3-phosphoethanolamine; sn-glycero-3-Phosphoethanolamine

KEGG C01233; MetaCyc L-1-GLYCEROPHOSPHORYLETHANOL-AMINE; ChEBI 143890; BiGG g3pe

Formed in:
- H2O + L-1-Lysophosphatidylethanolamine <=> Carboxylic acid + Glycerophosphoethanolamine (rxn02450, EC 3.1.1.5)
- H2O + 1-Alkenylglycerophosphoethanolamine <=> Glycerophosphoethanolamine + RCHO (rxn06374, EC 3.3.2.5)
- H2O + L-2-Lysophosphatidylethanolamine <=> Carboxylic acid + Glycerophosphoethanolamine (rxn06375, EC 3.1.1.5)
- H2O [inside] + ATP [inside] + Glycerophosphoethanolamine [outside] => ADP [inside] + Phosphate [inside] + H+ [inside] + Glycerophosphoethanolamine [inside] (rxn08559)
- Glycerophosphoethanolamine [inside] <=> Glycerophosphoethanolamine [outside] (rxn08560)
- H2O + 1-Acyl-sn-glycero-3-phosphoethanolamine dodecanoyl <=> H+ + Glycerophosphoethanolamine + ddca (rxn08803, EC 3.1.1.5)
- H2O + 1-Acyl-sn-glycero-3-phosphoethanolamine tetradecanoyl <=> H+ + Glycerophosphoethanolamine + Myristic acid (rxn08804, EC 3.1.1.5)
- H2O + 1-Acyl-sn-glycero-3-phosphoethanolamine tetradec-7-enoyl <=> H+ + Glycerophosphoethanolamine + tetradecenoate (rxn08805, EC 3.1.1.5)
- H2O + 1-Acyl-sn-glycero-3-phosphoethanolamine hexadecanoyl <=> H+ + Palmitate + Glycerophosphoethanolamine (rxn08806, EC 3.1.1.5)
- H2O + 1-Acyl-sn-glycero-3-phosphoethanolamine hexadec-9-enoyl <=> H+ + Glycerophosphoethanolamine + hexadecenoate (rxn08807, EC 3.1.1.5)
- H2O + H+ + L-2-Lysophosphatidylethanolamine <=> Glycerophosphoethanolamine + ocdca (rxn08808, EC 3.1.1.5)
- H2O + L-2-Lysophosphatidylethanolamine <=> H+ + Glycerophosphoethanolamine + octadecenoate (rxn08809, EC 3.1.1.5)
- 2-Acyl-sn-glycero-3-phosphoethanolamine dodecanoyl + Phosphatidylglycerol didodecanoyl <=> Glycerophosphoethanolamine + acyl phosphatidylglycerol dodecanoyl (rxn08824)
- 2-Acyl-sn-glycero-3-phosphoethanolamine tetradecanoyl + Phosphatidylglycerol ditetradecanoyl <=> Glycerophosphoethanolamine + acyl phosphatidylglycerol tetradecanoyl (rxn08825)
- 2-Acyl-sn-glycero-3-phosphoethanolamine tetradec-7-enoyl + Phosphatidylglycerol ditetradec-7-enoyl <=> Glycerophosphoethanolamine + acyl phosphatidylglycerol tetradec-7-enoyl (rxn08826)
- 2-Acyl-sn-glycero-3-phosphoethanolamine (n-C16:0) + Phosphatidylglycerol dihexadecanoyl <=> Glycerophosphoethanolamine + acyl phosphatidylglycerol hexadecanoyl (rxn08827)
- 2-Acyl-sn-glycero-3-phosphoethanolamine hexadec-9-enoyl + Phosphatidylglycerol dihexadec-9-enoyl <=> Glycerophosphoethanolamine + acyl phosphatidylglycerol hexadec-9-enoyl (rxn08828)
- 2-Acyl-sn-glycero-3-phosphoethanolamine (n-C18:0) + Phosphatidylglycerol dioctadecanoyl <=> Glycerophosphoethanolamine + acyl phosphatidylglycerol octadecanoyl (rxn08829)
- 2-Acyl-sn-glycero-3-phosphoethanolamine octadec-11-enoyl + Phosphatidylglycerol dioctadec-11-enoyl <=> Glycerophosphoethanolamine + acyl phosphatidylglycerol octadec-11-enoyl (rxn08830)
- H2O + 2-Acyl-sn-glycero-3-phosphoethanolamine dodecanoyl <=> H+ + Glycerophosphoethanolamine + ddca (rxn08838, EC 3.1.1.5)
- H2O + 2-Acyl-sn-glycero-3-phosphoethanolamine tetradecanoyl <=> H+ + Glycerophosphoethanolamine + Myristic acid (rxn08839, EC 3.1.1.5)
- H2O + 2-Acyl-sn-glycero-3-phosphoethanolamine tetradec-7-enoyl <=> H+ + Glycerophosphoethanolamine + tetradecenoate (rxn08840, EC 3.1.1.5)
- H2O + 2-Acyl-sn-glycero-3-phosphoethanolamine (n-C16:0) <=> H+ + Palmitate + Glycerophosphoethanolamine (rxn08841, EC 3.1.1.5)
- H2O + 2-Acyl-sn-glycero-3-phosphoethanolamine hexadec-9-enoyl <=> H+ + Glycerophosphoethanolamine + hexadecenoate (rxn08842, EC 3.1.1.5)
- H2O + 2-Acyl-sn-glycero-3-phosphoethanolamine (n-C18:0) <=> H+ + Glycerophosphoethanolamine + ocdca (rxn08843, EC 3.1.1.5)
- H2O + 2-Acyl-sn-glycero-3-phosphoethanolamine octadec-11-enoyl <=> H+ + Glycerophosphoethanolamine + octadecenoate (rxn08844, EC 3.1.1.5)
- H2O + acyl-glycerophosphoethanolamine <=> H+ + 0.36 Palmitate + Glycerophosphoethanolamine + 0.02 Myristic acid + 0.07 hexadecenoate + 0.5 octadecenoate + 0.05 tetradecenoate (rxn10083)
- acyl-glycerophosphoethanolamine + Phospatidylglycerol (Ecoli) <=> Glycerophosphoethanolamine + acyl phosphatidylglycerol (rxn10085)
- H2O + 1-Alkenylglycerophosphoethanolamines <=> Glycerophosphoethanolamine + Aldehydes (rxn18023, EC 3.3.2.5)
- H2O + 0.02 acyl-glycerophosphoethanolamine (S. typhimurium) <=> H+ + 0.69 Palmitate + Glycerophosphoethanolamine + 0.02 ocdca + 0.13 Myristic acid + 0.04 hexadecenoate + 0.03 octadecenoate + 0.03 octadecynoate + 0.06 Octadecatetraenoic acid (n-C18:4) (rxn30490)
- H2O + 1-Acyl-sn-glycero-3-phosphoethanolamine (18:1(11Z)) <=> H+ + Glycerophosphoethanolamine + octadecenoate (rxn35166)
- H2O + 1-Acyl-sn-glycero-3-phosphoethanolamine (18:1(9Z)) <=> H+ + Glycerophosphoethanolamine + octadecenoate (18:1(9Z)) (rxn35167)
- H2O + 1-Acyl-sn-glycero-3-phosphoethanolamine (18:2(9Z,12Z)) <=> H+ + Glycerophosphoethanolamine + linoleic acid (all cis C18:2) n-6 (rxn35168)
- H2O + L-2-Lysophosphatidylethanolamine <=> Glycerophosphoethanolamine + Fatty acid (rxn39398)
- H2O + L-1-Lysophosphatidylethanolamine <=> Glycerophosphoethanolamine + Fatty acid (rxn39399)
- H2O + 1-(9Z-octadecenoyl)-sn-glycero-3-phosphoethanolamine => H+ + Oleate + Glycerophosphoethanolamine (rxn43912, EC 3.1.1.5)
- H2O + 2-LYSOPHOSPHATIDYLETHANOLAMINES <=> Glycerophosphoethanolamine + Carboxylates (rxn45005)
- H2O + 1-Alkenylglycerophosphoethanolamines <=> Glycerophosphoethanolamine + Fatty-Aldehydes (rxn46101, EC 3.3.2.2)
- Glycerophosphoglycerol + 2-ACYL-GPE <=> Glycerophosphoethanolamine + Lysophospholipids (rxn47837)
- H2O + 2-ACYL-GPE <=> Glycerophosphoethanolamine + Carboxylates (rxn48159)
- H2O + 1-Alkenylglycerophosphoethanolamine <=> Glycerophosphoethanolamine + a 2,3-saturated aldehyde (rxn49105)
- H2O + a 1-acyl-sn-glycero-3-phosphoethanolamine <=> Carboxylic acid + Glycerophosphoethanolamine (rxn50121)
- 2 H2O + a 1,2-diacyl-sn-glycero-3-phosphoethanolamine <=> Glycerophosphoethanolamine + 2 a carboxylate (rxn50122)
- H2O + 1-16:0-lysoPE => H+ + Palmitate + Glycerophosphoethanolamine (rxn51272)
- H2O + 2-(prostaglandin E2)-sn-glycero-3-phosphoethanolamine => H+ + Dinoprostone + Glycerophosphoethanolamine (rxn53552)
- Glycerophosphocholine + 1-(9Z-octadecenoyl)-sn-glycero-3-phosphoethanolamine <=> Glycerophosphoethanolamine + (9Z-octadecenoyl)-sn-glycero-3-phosphocholine (rxn54055)
- 2 H2O + 1,2-(9Z-octadecenoyl)-sn-glycero-3-phosphoethanolamine => 2 H+ + 2 Oleate + Glycerophosphoethanolamine (rxn54901)
- 1-16:0-lysoPE + 1-O-hexadecyl-sn-glycero-3-phosphocholine <=> Glycerophosphoethanolamine + 1-O-hexadecyl-2-hexadecanoyl-sn-glycero-3-phosphocholine (rxn55528)
- 1-Palmitoylglycerophosphocholine + 1-16:0-lysoPE <=> Glycerophosphoethanolamine + 1,2-dihexadecanoyl-sn-glycero-3-phosphocholine (rxn55529)
- 2 1-16:0-lysoPE <=> Glycerophosphoethanolamine + 1,2-dipalmitoyl-phosphatidyl-ethanolamine (rxn55530)
- Glycerophosphoglycerol + 2-ACYL-GPE <=> Glycerophosphoethanolamine + Lysophosphatidylglycerols (rxn57307)
Consumed in:
- H2O + Glycerophosphoethanolamine => H+ + Glycerol-3-phosphate + Aminoethanol (rxn01073, EC 3.1.4.2, 3.1.4.46)
- Oleoyl-CoA + Glycerophosphoethanolamine <=> CoA + (9Z-octadecenoyl)-sn-glycero-3-phosphoethanolamine (rxn55196)
- Glycerophosphoethanolamine + an acyl-CoA <=> CoA + a monoacyl-sn-glycero-3-phosphoethanolamine (rxn55197)